Gibberellin biosynthesis in Gibberella fujikuroi (strain CBS 195.34 / IMI 58289 / NRRL A-6831) (Bakanae and foot rot disease fungus) (Fusarium fujikuroi)

Class: Plant hormone biosynthesis

Member: Bifunctional ent-kaurene synthase, gene CPS/KS, UniProt S0EA85, EC 4.2.3.19, 5.5.1.13
  ent-copalyl diphosphate = ent-kaur-16-ene + diphosphate [RHEA:22220] PMID:10803977
  (2E,6E,10E)-geranylgeranyl diphosphate = ent-copalyl diphosphate [RHEA:14841] PMID:10803977
  Cofactors: Mg(2+)
  Evidence for the pathway: experimental (PMID:10803977, PMID:9745028, PMID:9917370)
Member: Gibberellin cluster GA4 desaturase, gene DES, UniProt S0E2Y4, EC 1.3.-.-
  Function: GA4 desaturase; part of the gene cluster that mediates the biosynthesis of gibberellins (GAs), diterpenoids that may provide a selective advantage during infection of the preferred host plant, rice (PubMed:10347043, PubMed:12750377, PubMed:15925394, PubMed:23825955, PubMed:9917370). Gibberellins (GAs) are diterpenoids and are synthesized via the mevalonate pathway (PubMed:12750377). Biosynthesis of the major metabolite GA3 (gibberellic acid) from geranylgeranyl diphosphate (GGPP) requires 13 steps (PubMed:12750377). The GGPP produced by the geranylgeranyl diphosphate synthase GGS2 is converted to ent-kaurene via ent-copalyldiphosphate in a two-step cyclization reaction performed by the bifunctional ent-copalyl diphosphate synthase/ent-kaurene synthase enzyme (CPS/KS) (PubMed:10803977, PubMed:12750377, PubMed:9745028). Ent-Kaurene is metabolized to GAs by a series of oxidation reactions catalyzed by cytochrome P450 monooxygenases (PubMed:12750377, PubMed:9917370). Cytochrome P450 monooxygenase P450-4 is an ent-kaurene oxidase that catalyzes the three oxidation steps between ent-kaurene and ent-kaurenoic acid (PubMed:11472927). The highly multifunctional cytochrome P450 monooxygenase P450-1 then catalyzes four steps involving oxidation at two carbon atoms, in the main pathway from ent-kaurenoic acid to GA14 via GA12-aldehyde as well as producing kaurenolides and fujenoic acids as by-products (PubMed:11320210). The cytochrome P450 monooxygenase P450-2 then converts GA14 to GA4 by removal of C-20 (PubMed:11943776). GA4 is further converted to GA7 by the GA4 desaturase DES via 1,2-desaturation before cytochrome P450 monooxygenase P450-3, a 13-hydroxylase, hydroxylates GA7 to GA3, the final product of the GA-biosynthetic pathway (PubMed:12750377).
  Evidence for the pathway: experimental (PMID:11943776)
Member: Geranylgeranyl pyrophosphate synthase 2, gene GGS2, UniProt S0E627, EC 2.5.1.-, 2.5.1.1, 2.5.1.29, 2.5.1.10
  isopentenyl diphosphate + dimethylallyl diphosphate = (2E)-geranyl diphosphate + diphosphate [RHEA:22408]
  isopentenyl diphosphate + (2E)-geranyl diphosphate = (2E,6E)-farnesyl diphosphate + diphosphate [RHEA:19361]
  isopentenyl diphosphate + (2E,6E)-farnesyl diphosphate = (2E,6E,10E)-geranylgeranyl diphosphate + diphosphate [RHEA:17653]
  Cofactors: Mg(2+)
  Function: Geranylgeranyl pyrophosphate synthase; part of the gene cluster that mediates the biosynthesis of gibberellins (GAs), diterpenoids that may provide a selective advantage during infection of the preferred host plant, rice (PubMed:10347043, PubMed:12750377, PubMed:15925394, PubMed:23825955, PubMed:9917370). Gibberellins (GAs) are diterpenoids and are synthesized via the mevalonate pathway (PubMed:12750377). Biosynthesis of the major metabolite GA3 (gibberellic acid) from geranylgeranyl diphosphate (GGPP) requires 13 steps (PubMed:12750377). The GGPP produced by the geranylgeranyl diphosphate synthase GGS2 is converted to ent-kaurene via ent-copalyldiphosphate in a two-step cyclization reaction performed by the bifunctional ent-copalyl diphosphate synthase/ent-kaurene synthase enzyme (CPS/KS) (PubMed:10803977, PubMed:12750377, PubMed:9745028). Ent-Kaurene is metabolized to GAs by a series of oxidation reactions catalyzed by cytochrome P450 monooxygenases (PubMed:12750377, PubMed:9917370). Cytochrome P450 monooxygenase P450-4 is an ent-kaurene oxidase that catalyzes the three oxidation steps between ent-kaurene and ent-kaurenoic acid (PubMed:11472927). The highly multifunctional cytochrome P450 monooxygenase P450-1 then catalyzes four steps involving oxidation at two carbon atoms, in the main pathway from ent-kaurenoic acid to GA14 via GA12-aldehyde as well as producing kaurenolides and fujenoic acids as by-products (PubMed:11320210). The cytochrome P450 monooxygenase P450-2 then converts GA14 to GA4 by removal of C-20 (PubMed:11943776). GA4 is further converted to GA7 by the GA4 desaturase DES via 1,2-desaturation before cytochrome P450 monooxygenase P450-3, a 13-hydroxylase, hydroxylates GA7 to GA3, the final product of the GA-biosynthetic pathway (PubMed:12750377).
  Evidence for the pathway: experimental (PMID:9917370)
Member: Cytochrome P450 monooygenase 1, gene P450-1, UniProt S0E2U7, EC 1.-.-.-
  Cofactors: heme
  Function: GA14 synthase; part of the gene cluster that mediates the biosynthesis of gibberellins (GAs), diterpenoids that may provide a selective advantage during infection of the preferred host plant, rice (PubMed:10347043, PubMed:12750377, PubMed:15925394, PubMed:23825955, PubMed:9917370). Gibberellins (GAs) are diterpenoids and are synthesized via the mevalonate pathway (PubMed:12750377). Biosynthesis of the major metabolite GA3 (gibberellic acid) from geranylgeranyl diphosphate (GGPP) requires 13 steps (PubMed:12750377). The GGPP produced by the geranylgeranyl diphosphate synthase GGS2 is converted to ent-kaurene via ent-copalyldiphosphate in a two-step cyclization reaction performed by the bifunctional ent-copalyl diphosphate synthase/ent-kaurene synthase enzyme (CPS/KS) (PubMed:10803977, PubMed:12750377, PubMed:9745028). Ent-Kaurene is metabolized to GAs by a series of oxidation reactions catalyzed by cytochrome P450 monooxygenases (PubMed:12750377, PubMed:9917370). Cytochrome P450 monooxygenase P450-4 is an ent-kaurene oxidase that catalyzes the three oxidation steps between ent-kaurene and ent-kaurenoic acid (PubMed:11472927). The highly multifunctional cytochrome P450 monooxygenase P450-1 then catalyzes four steps involving oxidation at two carbon atoms, in the main pathway from ent-kaurenoic acid to GA14 via GA12-aldehyde as well as producing kaurenolides and fujenoic acids as by-products (PubMed:11320210). The cytochrome P450 monooxygenase P450-2 then converts GA14 to GA4 by removal of C-20 (PubMed:11943776). GA4 is further converted to GA7 by the GA4 desaturase DES via 1,2-desaturation before cytochrome P450 monooxygenase P450-3, a 13-hydroxylase, hydroxylates GA7 to GA3, the final product of the GA-biosynthetic pathway (PubMed:12750377).
  Evidence for the pathway: experimental (PMID:11320210, PMID:9917370)
Member: Cytochrome P450 monooygenase 2, gene P450-2, UniProt S0E9M0, EC 1.-.-.-
  Cofactors: heme
  Location: Membrane; Single-pass membrane protein
  Function: Gibberellin 20-oxidase; part of the gene cluster that mediates the biosynthesis of gibberellins (GAs), diterpenoids that may provide a selective advantage during infection of the preferred host plant, rice (PubMed:10347043, PubMed:12750377, PubMed:15925394, PubMed:23825955, PubMed:9917370). Gibberellins (GAs) are diterpenoids and are synthesized via the mevalonate pathway (PubMed:12750377). Biosynthesis of the major metabolite GA3 (gibberellic acid) from geranylgeranyl diphosphate (GGPP) requires 13 steps (PubMed:12750377). The GGPP produced by the geranylgeranyl diphosphate synthase GGS2 is converted to ent-kaurene via ent-copalyldiphosphate in a two-step cyclization reaction performed by the bifunctional ent-copalyl diphosphate synthase/ent-kaurene synthase enzyme (CPS/KS) (PubMed:10803977, PubMed:12750377, PubMed:9745028). Ent-Kaurene is metabolized to GAs by a series of oxidation reactions catalyzed by cytochrome P450 monooxygenases (PubMed:12750377, PubMed:9917370). Cytochrome P450 monooxygenase P450-4 is an ent-kaurene oxidase that catalyzes the three oxidation steps between ent-kaurene and ent-kaurenoic acid (PubMed:11472927). The highly multifunctional cytochrome P450 monooxygenase P450-1 then catalyzes four steps involving oxidation at two carbon atoms, in the main pathway from ent-kaurenoic acid to GA14 via GA12-aldehyde as well as producing kaurenolides and fujenoic acids as by-products (PubMed:11320210). The cytochrome P450 monooxygenase P450-2 then converts GA14 to GA4 by removal of C-20 (PubMed:11943776). GA4 is further converted to GA7 by the GA4 desaturase DES via 1,2-desaturation before cytochrome P450 monooxygenase P450-3, a 13-hydroxylase, hydroxylates GA7 to GA3, the final product of the GA-biosynthetic pathway (PubMed:12750377).
  Evidence for the pathway: experimental (PMID:11943776, PMID:9917370)
Member: Cytochrome P450 monooygenase 3, gene P450-3, UniProt S0E2Y2, EC 1.-.-.-
  Cofactors: heme
  Location: Membrane; Single-pass membrane protein
  Function: Gibberellin 13-hydroxylase; part of the gene cluster that mediates the biosynthesis of gibberellins (GAs), diterpenoids that may provide a selective advantage during infection of the preferred host plant, rice (PubMed:10347043, PubMed:12750377, PubMed:15925394, PubMed:23825955, PubMed:9917370). Gibberellins (GAs) are diterpenoids and are synthesized via the mevalonate pathway (PubMed:12750377). Biosynthesis of the major metabolite GA3 (gibberellic acid) from geranylgeranyl diphosphate (GGPP) requires 13 steps (PubMed:12750377). The GGPP produced by the geranylgeranyl diphosphate synthase GGS2 is converted to ent-kaurene via ent-copalyldiphosphate in a two-step cyclization reaction performed by the bifunctional ent-copalyl diphosphate synthase/ent-kaurene synthase enzyme (CPS/KS) (PubMed:10803977, PubMed:12750377, PubMed:9745028). Ent-Kaurene is metabolized to GAs by a series of oxidation reactions catalyzed by cytochrome P450 monooxygenases (PubMed:12750377, PubMed:9917370). Cytochrome P450 monooxygenase P450-4 is an ent-kaurene oxidase that catalyzes the three oxidation steps between ent-kaurene and ent-kaurenoic acid (PubMed:11472927). The highly multifunctional cytochrome P450 monooxygenase P450-1 then catalyzes four steps involving oxidation at two carbon atoms, in the main pathway from ent-kaurenoic acid to GA14 via GA12-aldehyde as well as producing kaurenolides and fujenoic acids as by-products (PubMed:11320210). The cytochrome P450 monooxygenase P450-2 then converts GA14 to GA4 by removal of C-20 (PubMed:11943776). GA4 is further converted to GA7 by the GA4 desaturase DES via 1,2-desaturation before cytochrome P450 monooxygenase P450-3, a 13-hydroxylase, hydroxylates GA7 to GA3, the final product of the GA-biosynthetic pathway (PubMed:12750377).
  Evidence for the pathway: experimental (PMID:12750377, PMID:9917370)
Member: Ent-kaurene oxidase P450-4, gene P450-4, UniProt S0E3D0, EC 1.14.14.86
  ent-kaur-16-ene + 3 reduced [NADPH--hemoprotein reductase] + 3 O2 => ent-kaur-16-en-19-oate + 3 oxidized [NADPH--hemoprotein reductase] + 4 H2O + 4 H(+) [RHEA:32323] PMID:11472927
  ent-kaur-16-ene + reduced [NADPH--hemoprotein reductase] + O2 => ent-kaur-16-en-19-ol + oxidized [NADPH--hemoprotein reductase] + H2O + H(+) [RHEA:13045] PMID:11472927
  ent-kaur-16-en-19-ol + reduced [NADPH--hemoprotein reductase] + O2 => ent-kaur-16-en-19-al + oxidized [NADPH--hemoprotein reductase] + 2 H2O + H(+) [RHEA:21304] PMID:11472927
  ent-kaur-16-en-19-al + reduced [NADPH--hemoprotein reductase] + O2 => ent-kaur-16-en-19-oate + oxidized [NADPH--hemoprotein reductase] + H2O + 2 H(+) [RHEA:10928] PMID:11472927
  Cofactors: heme
  Location: Membrane; Single-pass membrane protein
  Function: Ent-kaurene oxidase; part of the gene cluster that mediates the biosynthesis of gibberellins (GAs), diterpenoids that may provide a selective advantage during infection of the preferred host plant, rice (PubMed:10347043, PubMed:12750377, PubMed:15925394, PubMed:23825955, PubMed:9917370). Gibberellins (GAs) are diterpenoids and are synthesized via the mevalonate pathway (PubMed:12750377). Biosynthesis of the major metabolite GA3 (gibberellic acid) from geranylgeranyl diphosphate (GGPP) requires 13 steps (PubMed:12750377). The GGPP produced by the geranylgeranyl diphosphate synthase GGS2 is converted to ent-kaurene via ent-copalyldiphosphate in a two-step cyclization reaction performed by the bifunctional ent-copalyl diphosphate synthase/ent-kaurene synthase enzyme (CPS/KS) (PubMed:10803977, PubMed:12750377, PubMed:9745028). Ent-Kaurene is metabolized to GAs by a series of oxidation reactions catalyzed by cytochrome P450 monooxygenases (PubMed:12750377, PubMed:9917370). Cytochrome P450 monooxygenase P450-4 is an ent-kaurene oxidase that catalyzes the three oxidation steps between ent-kaurene and ent-kaurenoic acid (PubMed:11472927). The highly multifunctional cytochrome P450 monooxygenase P450-1 then catalyzes four steps involving oxidation at two carbon atoms, in the main pathway from ent-kaurenoic acid to GA14 via GA12-aldehyde as well as producing kaurenolides and fujenoic acids as by-products (PubMed:11320210). The cytochrome P450 monooxygenase P450-2 then converts GA14 to GA4 by removal of C-20 (PubMed:11943776). GA4 is further converted to GA7 by the GA4 desaturase DES via 1,2-desaturation before cytochrome P450 monooxygenase P450-3, a 13-hydroxylase, hydroxylates GA7 to GA3, the final product of the GA-biosynthetic pathway (PubMed:12750377).
  Evidence for the pathway: experimental (PMID:11472927)
